Organism: Pyrococcus horikoshii (strain ATCC 700860 / DSM 12428 / JCM 9974 / NBRC 100139 / OT-3)

Member: 2-(3-amino-3-carboxypropyl)histidine synthase, gene dph2 (PH1105), UniProt O58832, EC 2.5.1.108
  L-histidyl-[translation elongation factor 2] + S-adenosyl-L-methionine = 2-[(3S)-amino-3-carboxypropyl]-L-histidyl-[translation elongation factor 2] + S-methyl-5'-thioadenosine + H(+) [RHEA:36783] PMID:20559380
  Cofactors: [4Fe-4S] cluster
  Function: Catalyzes the first step of diphthamide biosynthesis, i.e. the transfer of the 3-amino-3-carboxypropyl group from S-adenosyl-L-methionine (SAM) to the C2 position of the imidazole ring of the target histidine residue in translation elongation factor 2 (EF-2).
  Evidence for the pathway: experimental (PMID:20559380)
Member: Diphthine synthase, gene dphB (PH0725), UniProt O58456, EC 2.1.1.98
  2-[(3S)-amino-3-carboxypropyl]-L-histidyl-[translation elongation factor 2] + 3 S-adenosyl-L-methionine = diphthine-[translation elongation factor 2] + 3 S-adenosyl-L-homocysteine + 3 H(+) [RHEA:36415] PMID:20873788
  Function: S-adenosyl-L-methionine-dependent methyltransferase that catalyzes the trimethylation of the amino group of the modified target histidine residue in translation elongation factor 2 (EF-2), to form an intermediate called diphthine. The three successive methylation reactions represent the second step of diphthamide biosynthesis.
  Evidence for the pathway: experimental (PMID:20873788)

Pathway: peptidyl-diphthamide biosynthesis (protein modification) in Pyrococcus horikoshii (strain ATCC 700860 / DSM 12428 / JCM 9974 / NBRC 100139 / OT-3).
